3-(3,4-dihydroxyphenyl)propanoyl-CoA (cpd35716) in ModelSEED biochemistry

formula C30H40N7O19P3S, charge -4, mass 927.663; SMILES CC(C)(COP(=O)([O-])OP(=O)([O-])OC[C@H]1O[C@@H](n2cnc3c(N)ncnc32)[C@H](O)[C@@H]1OP(=O)([O-])[O-])[C@@H](O)C(=O)NCCC(=O)NCCSC(=O)CCc1ccc(O)c(O)c1; InChIKey NDSCGRAEWDSLKF-FUEUKBNZSA-J

Synonyms: 3-(3,4-dihydroxyphenyl)propanoyl-CoA(4-); 3-(3,4-dihydroxyphenyl)propanoyl-coenzyme A(4-); dihydrocaffeoyl-coenzyme A(4-); hydrocaffeoyl-CoA; hydrocaffeoyl-CoA(4-); hydrocaffeoyl-coenzyme A(4-)

MetaCyc CPD-18003; ChEBI 87137

Consumed in:
- Caffeate + 3-(3,4-dihydroxyphenyl)propanoyl-CoA <=> Caffeoyl-CoA + Dihydrocaffeic acid (rxn42997, EC 2.8.3.23)
- 2 NAD + 2 Reduced-ferredoxins + 3-(3,4-dihydroxyphenyl)propanoyl-CoA <=> 2 NADH + Caffeoyl-CoA + 2 Oxidized-ferredoxins (rxn46292, EC 1.3.1.108)
- 2 NAD + 3-(3,4-dihydroxyphenyl)propanoyl-CoA + 2 reduced [2Fe-2S]-[ferredoxin] <=> 2 NADH + Caffeoyl-CoA + 2 oxidized [2Fe-2S]-[ferredoxin] (rxn52376)